Organism: Yersinia pseudotuberculosis serotype IB (strain PB1/+)

Sub-pathway: GMP from XMP (L-Gln route)
Step 1 of 1: GMP synthase [glutamine-hydrolyzing], gene guaA (YPTS_2940), UniProt B2K9P0, EC 6.3.5.2
  XMP + L-glutamine + ATP + H2O = GMP + L-glutamate + AMP + diphosphate + 2 H(+) [RHEA:11680]
  Evidence for the pathway: by sequence model

Pathway: GMP biosynthesis (purine metabolism) in Yersinia pseudotuberculosis serotype IB (strain PB1/+).
